Enzyme: PknJ
Species: Mycobacterium tuberculosis
Database: iPTMnet
Note: the organism is that of the substrates

Substrates (phosphorylation sites) (1):
- pykA (pyruvate kinase): S37 (UniProt); PMID 20520732
